Pathway figure: Network analysis identified RABEP2 as an important protein in inflammatory and signaling pathways implication in the development of inflammation and cancer
Paper: Carcinogenic Helicobacter pylori Strains Selectively Dysregulate the In Vivo Gastric Proteome, Which May Be Associated with Stomach Cancer Progression. Jennifer M. Noto, et al. Mol Cell Proteomics. 2019 Feb;18(2):352-371. PMC6356085, F6
Automatic matches of the figure's words to Homo sapiens gene names (unchecked): CHIA, PDLIM3, RABEP2, CHUK, RPL31, GALNT3, RPL4, SRC, SMS, UNC13D, RPL24, FKBP3, SRP14, SRPRB

Caption: Network analysis identified RABEP2 as an important protein in inflammatory and signaling pathways implication in the development of inflammation and cancer. Ingenuity Pathway Analysis (IPA) was used to determine significant networks that were significantly altered in H. pylori-infected animals, as compared with uninfected controls. RAPEP2 was significantly up-regulated by iTRAQ and mapped to disease pathways and networks directly involved in inflammation, cancer, and gastrointestinal disease. Green designates proteins that were significantly downregulated, whereas red indicates proteins that were significantly up-regulated. Shapes indicate different functional categories of proteins, as defined in the inset. Lines indicate interactions among proteins within the network, as defined in the inset. Arrowheads indicate stimulatory interactions, whereas endcaps indicate inhibitory interactions. Solid lines indicate direct interactions, whereas dashed lines indicate indirect interactions.
